TRNA-queuosine biosynthesis in Streptococcus agalactiae serotype Ia (strain ATCC 27591 / A909 / CDC SS700)

Class: tRNA modification

Member: S-adenosylmethionine:tRNA ribosyltransferase-isomerase, gene queA (SAK_0922), UniProt Q3K1Q9, EC 2.4.99.17
  7-aminomethyl-7-carbaguanosine(34) in tRNA + S-adenosyl-L-methionine = epoxyqueuosine(34) in tRNA + adenine + L-methionine + 2 H(+) [RHEA:32155]
  Location: Cytoplasm
  Function: Transfers and isomerizes the ribose moiety from AdoMet to the 7-aminomethyl group of 7-deazaguanine (preQ1-tRNA) to give epoxyqueuosine (oQ-tRNA).
  Evidence for the pathway: by sequence model
Member: Queuine tRNA-ribosyltransferase, gene tgt (SAK_0470), UniProt Q3K2Y7, EC 2.4.2.29
  7-aminomethyl-7-carbaguanine + guanosine(34) in tRNA = 7-aminomethyl-7-carbaguanosine(34) in tRNA + guanine [RHEA:24104]
  Cofactors: Zn(2+)
  Evidence for the pathway: by sequence model
